A human signalling or metabolic network element (an asterisk marks a variant)

[Definition]
CMG+POLE+MCM10 == POLA+PRIM == RPA -> CMG+MCM10+CTF4+POLA+POLE == RFC+PCNA

[Steps]
1) CMG+POLE+MCM10 (CDC45+MCM2+MCM3+MCM4+MCM5+MCM6+MCM7+GINS1+GINS2+GINS3+GINS4+POLE+POLE2+POLE3+POLE4+MCM10) forms a complex with POLA+PRIM (POLA1+POLA2+PRIM1+PRIM2).
2) POLA+PRIM forms a complex with RPA (RPA1+RPA2+RPA3).
3) RPA activates CMG+MCM10+CTF4+POLA+POLE (CDC45+MCM2+MCM3+MCM4+MCM5+MCM6+MCM7+GINS1+GINS2+GINS3+GINS4+MCM10+WDHD1+POLA1+POLA2+PRIM1+PRIM2+POLE+POLE2+POLE3+POLE4).
4) CMG+MCM10+CTF4+POLA+POLE forms a complex with RFC+PCNA (RFC1+RFC2+RFC3+RFC4+RFC5+PCNA).

[Genes]
  CDC45; cell division cycle 45 (GeneID 8318)
  MCM2; minichromosome maintenance complex component 2 (GeneID 4171)
  MCM3; minichromosome maintenance complex component 3 (GeneID 4172)
  MCM4; minichromosome maintenance complex component 4 (GeneID 4173)
  MCM5; minichromosome maintenance complex component 5 (GeneID 4174)
  MCM6; minichromosome maintenance complex component 6 (GeneID 4175)
  MCM7; minichromosome maintenance complex component 7 (GeneID 4176)
  GINS1; GINS complex subunit 1 (GeneID 9837)
  GINS2; GINS complex subunit 2 (GeneID 51659)
  GINS3; GINS complex subunit 3 (GeneID 64785)
  GINS4; GINS complex subunit 4 (GeneID 84296)
  POLE; DNA polymerase epsilon, catalytic subunit (GeneID 5426)
  POLE2; DNA polymerase epsilon 2, accessory subunit (GeneID 5427)
  POLE3; DNA polymerase epsilon 3, accessory subunit (GeneID 54107)
  POLE4; DNA polymerase epsilon 4, accessory subunit (GeneID 56655)
  MCM10; minichromosome maintenance 10 replication initiation factor (GeneID 55388)
  POLA1; DNA polymerase alpha 1, catalytic subunit (GeneID 5422)
  POLA2; DNA polymerase alpha 2, accessory subunit (GeneID 23649)
  PRIM1; DNA primase subunit 1 (GeneID 5557)
  PRIM2; DNA primase subunit 2 (GeneID 5558)
  RPA1; replication protein A1 (GeneID 6117)
  RPA2; replication protein A2 (GeneID 6118)
  RPA3; replication protein A3 (GeneID 6119)
  WDHD1; WD repeat and HMG-box DNA binding protein 1 (GeneID 11169)
  RFC1; replication factor C subunit 1 (GeneID 5981)
  RFC2; replication factor C subunit 2 (GeneID 5982)
  RFC3; replication factor C subunit 3 (GeneID 5983)
  RFC4; replication factor C subunit 4 (GeneID 5984)
  RFC5; replication factor C subunit 5 (GeneID 5985)
  PCNA; proliferating cell nuclear antigen (GeneID 5111)

The network described above: Origin unwinding and elongation
KEGG network element N01471, Homo sapiens
Type: Reference

[Network maps]
  DNA replication (nt06509)

[Pathways]
  Cell cycle (hsa04110)
  DNA replication (hsa03030)

[References]
  Tanaka S and Ogawa S. Dimerization of Firing Factors for Replication Origin Activation in Eukaryotes: A Crucial Process for Simultaneous Assembly of Bidirectional Replication Forks? Biology (Basel) 11:928 (2022) doi:10.3390/biology11060928
  Thu YM and Bielinsky AK. Enigmatic roles of Mcm10 in DNA replication. Trends Biochem Sci 38:184-94 (2013) doi:10.1016/j.tibs.2012.12.003
